Pathway figure: Mechanisms of action of extracellular vesicles (EVs) derived from different types of mesenchymal stem cells (MSCs) in cerebral ischemia-reperfusion injury
Paper: From Brain to Lung: Emerging Insights into Mesenchymal Stem Cell-Derived Extracellular Vesicle-Associated Cargos in Ischemia-Reperfusion Injury. Yiqing Zhang, et al. J Inflamm Res. 2025;18(NA). PMC12396225, F1
Automatic matches of the figure's words to Homo sapiens gene names (unchecked): MSC, ZFAS1, DLGAP4, CXCR4, FOXO1, AIM2, BMP2, KDM6B, CDK6, BMF, NEK7, PTEN, TRPM7, STAT3, KLF5, TNF

Caption: The mechanisms of action of extracellular vesicles (EVs) derived from different types of mesenchymal stem cells (MSCs) in cerebral ischemia-reperfusion injury. MSCs from various sources, including hUC-MSCs, BMSCs, OM-MSCs, (hiPS-MSCs, AD-MSCs, and hNSCs, secrete EVs. These EVs contain various factors, such as miR-193b-5p, miR-22-3p, miR-145, miR-26a-5p, lncRNA ZFAS1, miR-23a-3p, miR-146a-5p, circDLGAP4, miR-138-5p, miR-134, miR-23b-3p, miR-21-5p, VEGF, CXCR4, miR-181b-5p, miR-25, and others. These factors can exert the following effects: The factors can influence apoptosis in neural cells by acting on pathways involving AIM2, FOXO1, KDM6B/BMP2/BMF, CDK6, Caspase8, and NEK7. The factors can affect angiogenesis by acting on VEGF, VEGFR2, ANG I, the PTEN/Akt axis, TRPM7 axis, STAT3, CXCR4, and the miR-320/KLF5 pathway. They can influence autophagy by acting on miR-25, Nrf2, STAT3, and Cav-1. miR-15a-5p can influence oxidative stress. E. They can affect inflammation by acting on pathways involving IL-6 and TNF
